lanthanum chloride
Homo sapiens, Comparative Toxicogenomics Database, MeSH C028521

Lanthanum chloride results in increased expression of mRNA:
- ALB, APOE, B2M, CCL5, DUOX1, DUSP1, EPX, GPX3, LPO, MB, NOS2, SCARA3, SELENOP, SIRT2, SOD2, SRXN1 (PMID 28954213)

Lanthanum chloride results in decreased expression of mRNA:
- GPX7, HMOX1, MBL2, PREX1, PXDN, UCP2 (PMID 28954213)

Lanthanum chloride affects the expression of mRNA:
- CYGB, MPO (PMID 28954213)

Lanthanum chloride results in increased expression of protein:
- MAP1LC3B (PMID 38253231)

Lanthanum chloride affects the expression of protein:
- PCNA (PMID 28954213)

Interactions in context:
- [cerous chloride co-treated with lanthanum chloride] results in decreased expression of ALOX12 mRNA (PMID 28954213)
- [cerous chloride co-treated with lanthanum chloride] results in increased expression of AOX1 mRNA (PMID 28954213)
- [cerous chloride co-treated with lanthanum chloride] results in increased expression of APOE mRNA (PMID 28954213)
- [cerous chloride co-treated with lanthanum chloride] results in decreased expression of CAT mRNA (PMID 28954213)
- [cerous chloride co-treated with lanthanum chloride] results in increased expression of CCL5 mRNA (PMID 28954213)
- [cerous chloride co-treated with lanthanum chloride] affects the expression of CCS mRNA (PMID 28954213)
- [cerous chloride co-treated with lanthanum chloride] results in increased expression of CYGB mRNA (PMID 28954213)
- [cerous chloride co-treated with lanthanum chloride] results in increased expression of DUOX1 mRNA (PMID 28954213)
- [cerous chloride co-treated with lanthanum chloride] results in increased expression of DUOX2 mRNA (PMID 28954213)
- [cerous chloride co-treated with lanthanum chloride] results in increased expression of DUSP1 mRNA (PMID 28954213)
- [cerous chloride co-treated with lanthanum chloride] results in increased expression of EPHX2 mRNA (PMID 28954213)
- [cerous chloride co-treated with lanthanum chloride] results in decreased expression of FOXM1 mRNA (PMID 28954213)
- [cerous chloride co-treated with lanthanum chloride] results in decreased expression of GAPDH mRNA (PMID 28954213)
- [cerous chloride co-treated with lanthanum chloride] results in increased expression of GCLC mRNA (PMID 28954213)
- [cerous chloride co-treated with lanthanum chloride] results in increased expression of GPX3 mRNA (PMID 28954213)
- [cerous chloride co-treated with lanthanum chloride] results in decreased expression of GPX7 mRNA (PMID 28954213)
- [cerous chloride co-treated with lanthanum chloride] results in increased expression of GSTZ1 mRNA (PMID 28954213)
- [cerous chloride co-treated with lanthanum chloride] results in decreased expression of HMOX1 mRNA (PMID 28954213)
- [cerous chloride co-treated with lanthanum chloride] results in increased expression of LPO mRNA (PMID 28954213)
- [cerous chloride co-treated with lanthanum chloride] results in increased expression of MB mRNA (PMID 28954213)
- [cerous chloride co-treated with lanthanum chloride] results in decreased expression of MBL2 mRNA (PMID 28954213)
- [cerous chloride co-treated with lanthanum chloride] results in increased expression of MPV17 mRNA (PMID 28954213)
- [cerous chloride co-treated with lanthanum chloride] results in increased expression of NCF1 mRNA (PMID 28954213)
- [cerous chloride co-treated with lanthanum chloride] results in increased expression of NCF2 mRNA (PMID 28954213)
- [cerous chloride co-treated with lanthanum chloride] results in increased expression of NOS2 mRNA (PMID 28954213)
- lanthanum chloride results in decreased expression of and affects the localization of NPM1 protein (PMID 38253231)
- [cerous chloride co-treated with lanthanum chloride] results in decreased expression of NUDT1 mRNA (PMID 28954213)
- [cerous chloride co-treated with lanthanum chloride] affects the expression of PCNA protein (PMID 28954213)
- [cerous chloride co-treated with lanthanum chloride] results in decreased expression of PRDX1 mRNA (PMID 28954213)
- [cerous chloride co-treated with lanthanum chloride] results in increased expression of PRDX5 mRNA (PMID 28954213)
- [cerous chloride co-treated with lanthanum chloride] results in decreased expression of PREX1 mRNA (PMID 28954213)
- [cerous chloride co-treated with lanthanum chloride] results in decreased expression of PXDN mRNA (PMID 28954213)
- [lanthanum chloride co-treated with Cisplatin] results in increased expression of RAD51 protein (PMID 38253231)
- [cerous chloride co-treated with lanthanum chloride] results in increased expression of SELENOP mRNA (PMID 28954213)
- [cerous chloride co-treated with lanthanum chloride] results in increased expression of SIRT2 mRNA (PMID 28954213)
- [cerous chloride co-treated with lanthanum chloride] results in increased expression of SOD2 mRNA (PMID 28954213)
- [cerous chloride co-treated with lanthanum chloride] results in increased expression of SQSTM1 mRNA (PMID 28954213)
- [cerous chloride co-treated with lanthanum chloride] results in increased expression of SRXN1 mRNA (PMID 28954213)
- [cerous chloride co-treated with lanthanum chloride] results in decreased expression of STK25 mRNA (PMID 28954213)
- [cerous chloride co-treated with lanthanum chloride] affects the expression of UCP2 mRNA (PMID 28954213)

Effects on cell and tissue processes:
- lanthanum chloride results in increased apoptotic process, in Hep G2 Cells (PMID 28954213)
- [cerous chloride co-treated with lanthanum chloride] affects cell population proliferation, in Hep G2 Cells (PMID 28954213)
- [cerous chloride co-treated with lanthanum chloride] affects cell population proliferation, in HT29 Cells (PMID 28954213)
- lanthanum chloride affects cell population proliferation, in Hep G2 Cells (PMID 28954213)
- lanthanum chloride affects cell population proliferation, in HT29 Cells (PMID 28954213)
- lanthanum chloride results in increased negative regulation of actin filament polymerization, in MDA-MB-231 Cells (PMID 38253231)
- [lanthanum chloride co-treated with Cisplatin] results in increased negative regulation of cell cycle phase transition, in MDA-MB-231 Cells (PMID 38253231)
- lanthanum chloride results in increased negative regulation of cell migration, in MDA-MB-231 Cells (PMID 38253231)
- lanthanum chloride results in increased negative regulation of mitochondrial membrane potential, in MDA-MB-231 Cells (PMID 38253231)
- lanthanum chloride results in increased negative regulation of mitotic cell cycle, in HT29 Cells (PMID 28954213)
- [lanthanum chloride co-treated with Cisplatin] results in increased positive regulation of apoptotic process, in MDA-MB-231 Cells (PMID 38253231)
- lanthanum chloride inhibits the reaction [Silver Nitrate results in increased positive regulation of necrotic cell death], in A549 Cells (PMID 32367270)
- benzyloxycarbonylleucyl-leucyl-leucine aldehyde promotes the reaction [lanthanum chloride results in increased positive regulation of protein ubiquitination], in MDA-MB-231 Cells (PMID 38253231)
- lanthanum chloride results in increased positive regulation of protein ubiquitination, in MDA-MB-231 Cells (PMID 38253231)
- lanthanum chloride results in increased positive regulation of reactive oxygen species biosynthetic process, in MDA-MB-231 Cells (PMID 38253231)
